EC 2.1.1.354: [histone H3]-lysine4 N-trimethyltransferase (BRENDA) (part 2 of 2)
Reaction: 3 S-adenosyl-L-methionine + = 3 S-adenosyl-L-homocysteine +

Liu, K.; Yu, Y.; Dong, A.; Shen, W.H. SET DOMAIN GROUP701 encodes a H3K4-methytransferase and regulates multiple key processes of rice plant development (2017), New Phytol., 215, 609-623 .
Organisms: Oryza sativa
Natural substrates and products: 3 S-adenosyl-L-methionine + a [histone H3]-L-lysine4 -> 3 S-adenosyl-L-homocysteine + a [histone H3]-N6,N6,N6-trimethyl-L-lysine4 (overall reaction); S-adenosyl-L-methionine + a [histone H3]-L-lysine4 -> S-adenosyl-L-homocysteine + a [histone H3]-N6-methyl-L-lysine4; S-adenosyl-L-methionine + a [histone H3]-N6-methyl-L-lysine4 -> S-adenosyl-L-homocysteine + a [histone H3]-N6,N6-dimethyl-L-lysine4
Function: physiological function (the enzyme is crucial for proper sporophytic plant development as well as for gametophytic transmission that directly impacts rice grain production)
Localisation: nucleus
Source tissue: inflorescence; leaf; root; shoot; stem
Names used: H3K4-specific methyltransferase; histone H3K4-methyltransferase; SDG701 (gene name, SET DOMAIN GROUP701)

Zhang, Y.; Li, C.; Yang, Z. Is MYND domain-mediated assembly of SMYD3 complexes involved in calcium dependent signaling? (2019), Front. Mol. Biosci., 6, 121 .
Organisms: Homo sapiens
Protein: SMYD3 (Q9H7B4)
Natural substrates and products: 3 S-adenosyl-L-methionine + a [histone H3]-L-lysine4 -> 3 S-adenosyl-L-homocysteine + a [histone H3]-N6,N6,N6-trimethyl-L-lysine4 (overall reaction); S-adenosyl-L-methionine + a [histone H3]-L-lysine4 -> S-adenosyl-L-homocysteine + a [histone H3]-N6-methyl-L-lysine4; S-adenosyl-L-methionine + a [histone H3]-N6,N6-dimethyl-L-lysine4 -> S-adenosyl-L-homocysteine + a [histone H3]-N6,N6,N6-trimethyl-L-lysine4; S-adenosyl-L-methionine + a [histone H3]-N6-methyl-L-lysine4 -> S-adenosyl-L-homocysteine + a [histone H3]-N6,N6-dimethyl-L-lysine4
Activators (+): heat shock protein 90
Function: metabolism (the enzyme is involved in calcium dependent signaling pathways through forming complexes with the phospholipase PLCB3, calcium/calmodulin dependent kinase CAMK2B, or calcineurin inhibitor RCAN3. The enzyme is involved in epigenetic transcriptional regulation)
Localisation: cytosol; nucleus
Source tissue: brain; thyroid gland
Names used: histone H3K4 methyltransferase; Smyd3